Data on one enzyme class from the literature (BRENDA) (part 21 of 23)
Reaction: triacylglycerol + H2O = diacylglycerol + a carboxylate
Reaction and mechanism in Trichomonas vaginalis: triacylglycerol + H2O = diacylglycerol + a carboxylate (the enzyme has a Ser-His-Asp catalytic triad) [Carvalho 2005]
Natural substrates and products in Trichomonas vaginalis: the enzyme is a hemolytic factor and involved in pathogenicity and as alternative source of iron from erythrocytes [Carvalho 2005]
Metals and ions in Trichomonas vaginalis: Fe2+ induces the enzyme expression [Carvalho 2005]
Subunits in Trichomonas vaginalis: x * 33000, about, sequence calculation [Carvalho 2005]; three-dimensional structure analysis of the enzyme [Carvalho 2005]
Molecular weight in Trichomonas vaginalis: 33000 Da (x * 33000, about, sequence calculation) [Carvalho 2005]
Cloning in Trichomonas vaginalis: gene LIP, single copy gene, cDNA library construction, DNA and amino acid sequence determination and analysis, expression analysis [Carvalho 2005]
Natural substrates and products in Staphylococcus saprophyticus: Ssp is not responsible for binding to collagen type I by the cell [Sakinc 2005]
Substrates and products in Staphylococcus saprophyticus: tributyrin + H2O -> dibutyrin + butyrate [Sakinc 2005]
Metals and ions in Staphylococcus saprophyticus: Ca2+ (activates) [Sakinc 2005]
Localisation in Staphylococcus saprophyticus: cell surface (the cells show a fuzzy surface layer of recombinant surface-associated protein) [Sakinc 2005]
Variants in Staphylococcus saprophyticus: construction of an isogenic insertion knockout mutant of Ssp, the enzyme activity in the mutant strain can be restored by co-expression of wild-type enzyme [Sakinc 2005]
Cloning in Staphylococcus saprophyticus: gene ssp, DNA and amino acid sequence determination and analysis, expression in Escherichia coli strain DH5alpha, and in Staphylococcus carnosus strain TM300 [Sakinc 2005]
Substrates and products in Fervidobacterium changbaicum: 4-nitrophenyl caproate + H2O -> 4-nitrophenol + caproate [Cai 2011]; tricaprylin + H2O -> dicaprylin + caprylate [Cai 2011]
KM in Fervidobacterium changbaicum: 0.00467 mM for 4-nitrophenyl caproate (at pH 7.8 and 78°C) [Cai 2011]
kcat in Fervidobacterium changbaicum: 22.7 s-1 for 4-nitrophenyl caproate (at pH 7.8 and 78°C) [Cai 2011]
pH optimum in Fervidobacterium changbaicum: 7.8 [Cai 2011]
Temperature optimum in Fervidobacterium changbaicum: 78 °C [Cai 2011]
pH stability in Fervidobacterium changbaicum: 6-12 [Cai 2011]
Thermal stability in Fervidobacterium changbaicum: 70 °C (the enzyme displays extreme thermostability at 70°C) [Cai 2011]
Substrates and products in Pseudomonas sp. MIS38: 4-nitrophenyl acetate + H2O -> 4-nitrophenol + acetate [Amada 2000]; 4-nitrophenyl butyrate + H2O -> 4-nitrophenol + butyrate (low activity) [Amada 2000]; 4-nitrophenyl caproate + H2O -> 4-nitrophenol + caproate (high activity) [Amada 2000]; 4-nitrophenyl caprylate + H2O -> 4-nitrophenol + caprylate (high activity) [Amada 2000]; olive oil is utilized as substrate with high activity [Amada 2000]; 4-nitrophenyl laurate + H2O -> 4-nitrophenol + laurate [Kuwahara 2008]; olive oil + H2O -> ? [Kuwahara 2008]
Natural substrates and products in Bacillus sp. (in: Bacteria) J33: triolein + H2O -> diolein + oleic acid [Nawani 2000]
Substrates and products in Bacillus sp. (in: Bacteria) J33: strain A30-1, active with triglycerides of C16:0 to C22:0fatty acids and on natural fats and oils [Sharma 2001]; tributyrin + H2O -> dibutyrin + butyrate [Sharma 2001]; triolein + H2O -> diolein + oleate (hydrolysis at all positions, strain J33) [Sharma 2001]; 4-nitrophenyl laurate + H2O -> 4-nitrophenol + laurate [Nawani 2000]; fatty acid substrate specificity is broad with little preference for C12 and C4 [Nawani 2000]; tributyrin + H2O -> dibutyrin + butyric acid [Nawani 2000]; tricaproin + H2O -> dicaproin + caproic acid [Nawani 2000]
Substrates and products in Proteus vulgaris: tributyrin + H2O -> dibutyrin + butyrate [Sharma 2001]
Localisation in Proteus vulgaris: extracellular [Sharma 2001]
Subunits in Proteus vulgaris: 1 * 31000, SDS-PAGE [Sharma 2001]
Molecular weight in Proteus vulgaris: 31000 Da (1 * 31000, SDS-PAGE) [Sharma 2001]
pH optimum in Proteus vulgaris: 10 [Sharma 2001]
Application in Proteus vulgaris: synthesis (synthesis of enantiopure compounds by chemo-, regio-, and stereoselective transformations, catalysation of hydrolysis of water-immiscible triglycerides at water-liquid interface, transesterifications) [Sharma 2001]
Natural substrates and products in Saccharomyces cerevisiae BY4741: the enzyme is required for mobilization of triacylglycerides stored in lipid particles, overview [Athenstaedt 2005]; trimyristin + H2O -> dimyristin + myristate [Athenstaedt 2005]; tripalmitin + H2O -> dipalmitin + palmitate [Athenstaedt 2005]; triacylglycerol + H2O -> diacylglycerol + a carboxylate [Koch 2014]
Substrates and products in Saccharomyces cerevisiae BY4741: substrate specificity of isozymes, overview [Athenstaedt 2005]; triolein + H2O -> diolein + oleate [Athenstaedt 2005]
Substrates and products in Serratia marcescens ES-2: 4-nitrophenyl butyrate + H2O -> 4-nitrophenol + butyrate [Lee 2007]; 4-nitrophenyl caproate + H2O -> 4-nitrophenol + caproate (high activity) [Lee 2007]; 4-nitrophenyl caprylate + H2O -> 4-nitrophenol + caprylate (best 4-nitrophenyl ester substrate) [Lee 2007]; 4-nitrophenyl propionate + H2O -> 4-nitrophenol + propionate (low activity) [Lee 2007]; substrate specificity, no or poor activity with tributyrin, triacetin, tripropionin, tristearin, 4-nitrophenyl stearate, and 4-nitrophenyl acetate, the lipase shows preferential substrate specificity toward the medium-chain-length fatty acids, overview [Lee 2007]; (R,S)-flurbiprofen ethyl ester + H2O -> (S)-flurbiprofen + ethanol (enantioselective hydrolysis, kinetic resolution, overview) [Bae 2006]
Substrates and products in Streptomyces coelicolor A3(2): 4-nitrophenyl caprate + H2O -> 4-nitrophenol + caprate [Cote 2008]; 4-nitrophenyl laurate + H2O -> 4-nitrophenol + laurate [Cote 2008]; 4-nitrophenyl palmitate + H2O -> 4-nitrophenol + palmitate [Cote 2008]; 4-nitrophenyl stearate + H2O -> 4-nitrophenol + stearate [Cote 2008]; isozyme SCO1725 shows no activity on tricaprin, tricaproin, and olive oil, 4-nitrophenyl stearate is hardly hydrolysed, 4-nitrophenyl stearate is no substrate for isozyme SCO1725 [Cote 2008]; tributyrin + H2O -> dibutyrin + butyrate (partially hydrolysed by isozyme SCO1725) [Cote 2008]; tricaprylin + H2O -> dicaprylin + caprylate [Cote 2008]
Substrates and products in Sardinella aurita: the enzyme is more active on short-chain triacylglycerols than on long-chain ones [Smichi 2010]
Cofactors in Sardinella aurita: no colipase required [Smichi 2010]
Inhibitors (-) in Sardinella aurita: sodium deoxycholate (40% loss of activity in presence of 8 mM sodium deoxycholate) [Smichi 2010]
Source tissue in Sardinella aurita: pyloric cecum [Smichi 2010]
Subunits in Sardinella aurita: x * 43000, SDS-PAGE [Smichi 2010]
Molecular weight in Sardinella aurita: 43000 Da (x * 43000, SDS-PAGE) [Smichi 2010]
Substrates and products in Penicillium wortmanii: tributyrin + H2O -> dibutyrin + butyrate [Sharma 2001]
Source tissue in Penicillium wortmanii: high enzyme production [Sharma 2001]
pH optimum in Penicillium wortmanii: 7 (crude enzyme) [Sharma 2001]
Temperature optimum in Penicillium wortmanii: 45 °C (crude enzyme) [Sharma 2001]
Application in Penicillium wortmanii: synthesis (synthesis of enantiopure compounds by chemo-, regio-, and stereoselective transformations, catalysation of hydrolysis of water-immiscible triglycerides at water-liquid interface, transesterifications) [Sharma 2001]
Reaction and mechanism in Alcaligenes ssp. / Chromobacterium viscosum: triacylglycerol + H2O = diacylglycerol + a carboxylate (the catalytic triad consists of Ser, His, and Asp residues, as for serine proteases) [Maruyama 2003]
Substrates and products in Alcaligenes ssp. / Chromobacterium viscosum: enzyme does not possess protease activity and does not hydrolyze peptide bonds, no activity with N-benzoyl-L-tyrosine 4-nitroanilide [Maruyama 2003]; tributyrin + H2O -> dibutyrin + butyrate [Maruyama 2003]
pH optimum in Alcaligenes ssp. / Chromobacterium viscosum: 7 (assay at) [Maruyama 2003]
Temperature optimum in Alcaligenes ssp. / Chromobacterium viscosum: 25 °C (assay at) [Maruyama 2003]
Substrates and products in Burkholderia multivorans: 4-nitrophenyl palmitate + H2O -> 4-nitrophenol + palmitate [Gupta 2005]
Specific activity in Burkholderia multivorans: 68.4 µmol/min/mg (purified enzyme, 30°C) [Gupta 2005]
pH optimum in Burkholderia multivorans: 9 (assay at) [Gupta 2005]
Purification in Burkholderia multivorans: native enzyme 3fold in a single step process to homogeneity by adsorption chromatography on a polypropylene matrix, in butanol, or isopropanol and other organic solvents, at pH 9.0 for 12 h, and desorption by Triton X-100, followed by acetone 50% v/v precipitation, method optimization, overview [Gupta 2005]
Substrates and products in Bacillus licheniformis MTCC 6824: 4-nitrophenyl palmitate + H2O -> 4-nitrophenol + palmitate [Chakraborty 2008a]; glyceryl trioleate + 3 H2O -> glycerol + 3 oleate (14% activity compared to glyceryl tributyrate) [Chakraborty 2008a]; tributyrin + 3 H2O -> glycerol + 3 butyrate (100% activity) [Chakraborty 2008a]; trilaurin + 3 H2O -> glycerol + 3 laurate (66% activity compared to glyceryl tributyrate) [Chakraborty 2008a]; triolein + H2O -> 1,2-diolein + oleate [Chakraborty 2008a]; sardine oil + H2O -> ? (the lipase is used for hydrolysis of triacylglycerol in sardine oil to enrich DELTA5-polyunsaturated fatty acids namely, arachidonic acid and eicosapentaenoic acid) [Chakraborty 2008b]
Substrates and products in Penicillium cyclopium M1: tributyrin + H2O -> butyric acid + ? [Isobe 1988]; trihexanoin + H2O -> hexanoic acid + ? [Isobe 1988]; trilaurin + H2O -> lauric acid + ? [Isobe 1988]; trioleoylglycerol + H2O -> oleic acid + ? [Isobe 1988]; tripalmitin + H2O -> palmitic acid + ? [Isobe 1988]
Substrates and products in Acinetobacter calcoaceticus 69 V: maximal activity with fatty acid chain length of 14 carbon atoms, similarly active with the diacylglycerols and triacylglycerols and more active with oleic acid than with stearic acid [Fischer 1987]; trimyristin + H2O -> myristic acid + ? [Fischer 1987]; trioleoylglycerol + H2O -> oleic acid + ? [Fischer 1987]; tripalmitin + H2O -> palmitic acid + ? [Fischer 1987]; tristearin + H2O -> stearic acid + ? [Fischer 1987]
Substrates and products in Thermomyces lanuginosus No. 3: 1,2-dioleoylglycerol + H2O -> oleic acid + ? [Che Omar 1987]; methyl oleate + H2O -> methanol + oleic acid [Che Omar 1987]; 1,3-positional specific lipase [Che Omar 1987]; trilaurin + H2O -> lauric acid + ? [Che Omar 1987]; trioleoylglycerol + H2O -> oleic acid + ? [Che Omar 1987]
Substrates and products in Staphylococcus warneri 863: 1,2-dioctanoyl-sn-glycero-3-phosphocholine + H2O -> ? [van Kampen 2001]; 2-hexandecanoylthio-ethane-1-phosphocholine + H2O -> ? [van Kampen 2001]; 4-nitrophenyl butyrate + H2O -> 4-nitrophenol + butyrate [van Kampen 2001]; substrate specificity, the enzyme strongly prefers short-chain substrates, the enzyme SWL2 also shows phospholipase activity [van Kampen 2001]; triolein + H2O -> diolein + oleate (low activity) [van Kampen 2001]
Substrates and products in Bacillus pumilus B26: 4-nitrophenyl butyrate + H2O -> 4-nitrophenol + butyrate (the enzyme shows a typical interfacial activation mechanism towards the substrate) [Kim 2002]; an emulsion containing olive oil and gum arabic is used as substrate, enzyme shows a preference for short-chain triacylglycerides [Kim 2002]; tributyrin + H2O -> dibutyrin + butyrate [Kim 2002]; triolein + H2O -> diolein + oleate (low activity) [Kim 2002]; tripropionin + H2O -> dipropionin + propionate (the enzyme shows a typical interfacial activation mechanism towarsd the substrate) [Kim 2002]
Natural substrates and products in Pseudomonas mendocina PK-12CS: Pseudomonas mendocina PK-12CS is able to grow on olive oil, soybean oil, tributyrin and triolein as sole carbon and energysource [Jinwal 2003]; tributyrin + H2O -> dibutyrin + butyrate [Jinwal 2003]; triolein + H2O -> diolein + oleate [Jinwal 2003]
Substrates and products in Pseudomonas mendocina PK-12CS: enzyme shows a preference for long-chain fatty acid triacylglyceride substrates and natural oils like olive oil, soybean oil, mustard oil, coconut oil, and best almond oil, substrate specificty overview [Jinwal 2003]; tripalmitin + H2O -> dipalmitin + palmitate [Jinwal 2003]
Natural substrates and products in Geobacillus thermoleovorans ID-1: enzyme hydrolyzes triacylglycerides of plant oils such as olive oil, soybean oil, palm oil, and lard as carbon sources [Lee 2001]
Substrates and products in Geobacillus thermoleovorans ID-1: tributyrin + H2O -> dibutyrin + butyrate (not BTID-A) [Lee 2001]; tricaprylin + H2O -> dicaprylin + caprylate (best substrate, BTID-A and BTID-B) [Lee 2001]; trilaurin + H2O -> dilaurin + laurate [Lee 2001]; tripalmitin + H2O -> dipalmitin + palmitate [Lee 2001]
Substrates and products in Aspergillus niger Tiegh: no activity with trielaidin, an olive oil emulsion containing 10% v/v olive oil and 1% m/v gum arabic is used as substrate, the enzyme shows a sn-1 selectivity using diacylglycerols, and R-isomer hydrolytic preference with pseudolipids representing triacylglycerols in which 2 of the ester bonds are replaced with ether and amide linkages [van Heerden 2002]; tributyrin + H2O -> dibutyrin + butyrate [van Heerden 2002]; tricaprylin + H2O -> dicaprylin + caprylate (best substrate) [van Heerden 2002]; trilinolein + H2O -> dilinolein + linoleate (trans C18:1(9)) [van Heerden 2002]; triolein + H2O -> diolein + oleate (cis-C18:1(9)) [van Heerden 2002]
Substrates and products in Bacillus sp. (in: Bacteria) Tp10A.1: 4-nitrophenyl butyrate + H2O -> 4-nitrophenol + butyrate (low activity) [Sunna 2002]; 4-nitrophenyl caprylate + H2O -> 4-nitrophenol + caprylate (best substrate) [Sunna 2002]; 4-nitrophenyl hexanoate + H2O -> 4-nitrophenol + hexanoate [Sunna 2002]; 4-nitrophenyl palmitate + H2O -> 4-nitrophenol + palmitate (low activity) [Sunna 2002]; LipA has a preference for 4-nitrophenyl esters with longer fatty acid chains [Sunna 2002]
Substrates and products in Acinetobacter sp. RAG-1: 4-nitrophenyl acetate + H2O -> 4-nitrophenol + acetate (low activity) [Snellman 2002]; 4-nitrophenyl butyrate + H2O -> 4-nitrophenol + butyrate [Snellman 2002]; 4-nitrophenyl hexanoate + H2O -> 4-nitrophenol + hexanoate (best substrate) [Snellman 2002]; 4-nitrophenyl octanoate + H2O -> 4-nitrophenol + octanoate (best substrate) [Snellman 2002]; substrate specificity, enzyme prefers substrates of medium- and long-chain fatty acids [Snellman 2002]
Substrates and products in Micrococcus sp. INIA 528: alpha-naphthyl butyrate + H2O -> alpha-naphthol + butyrate (preferred substrate) [Fernandez 2004]; alpha-naphthyl caprylate + H2O -> alpha-naphthol + caprylate (58% of the activity with the alpha-isomer) [Fernandez 2004]; the enzyme hydrolyzes alpha-naphthyl esters of fatty acid with chain lengths from C4 to C18 [Fernandez 2004]; tributyrin + H2O -> dibutyrin + butyrate (best substrate) [Fernandez 2004]; trilaurin + H2O -> dilaurin + laurate [Fernandez 2004]
Substrates and products in Pseudomonas fluorescens HU380: methyl butyrate + H2O -> methanol + butyrate [Kojima 2003]; methyl propionate + H2O -> methanol + propionate [Kojima 2003]; substrate specificity overview, enzyme splits polyunsaturated fatty acid ester bonds, the enzyme preferably acts on short- to middle-chain length fatty acid simple methyl esters and triglycerides [Kojima 2003]; tributyrin + H2O -> dibutyrin + butyrate (best substrate) [Kojima 2003]; triolein + H2O -> diolein + oleate (cleaves mainly 1,3-ester bonds, and to a lesser extent the 2-position ester bond) [Kojima 2003]
Substrates and products in Pseudomonas sp. SW-3: 4-nitrophenyl caprate + H2O -> 4-nitrophenol + caprate [An 2003]; 4-nitrophenyl laurate + H2O -> 4-nitrophenol + laurate [An 2003]; 4-nitrophenyl myristate + H2O -> 4-nitrophenol + myristate [An 2003]; 4-nitrophenyl palmitate + H2O -> 4-nitrophenol + palmitate (best substrate) [An 2003]; enzyme shows a preference for long-chain fatty acid triacylglyceride substrates [An 2003]
Substrates and products in Geobacillus stearothermophilus MC 7: 4-nitrophenyl acetate + H2O -> 4-nitrophenol + acetate [Kambourova 2003]; 4-nitrophenyl palmitate + H2O -> 4-nitrophenol + palmitate (best substrate) [Kambourova 2003]; the enzyme also possesses esterase activity [Kambourova 2003]; tributyrin + H2O -> dibutyrin + butyrate (best substrate) [Kambourova 2003]; triolein + H2O -> diolein + oleate [Kambourova 2003]
Substrates and products in Geobacillus thermocatenulatus BTL2: 4-nitrophenyl palmitate + H2O -> 4-nitrophenol + palmitate [Quyen 2003]; tributyrin + H2O -> dibutyrin + butyrate (best substrate) [Quyen 2003]; trilaurin + H2O -> dilaurin + laurate (about 10% of the activity with tributyrin) [Quyen 2003]; triolein + H2O -> diolein + oleate [Quyen 2003]; tripalmitin + H2O -> dipalmitin + palmitate (about 20% of the activity with tributyrin) [Quyen 2003]
Substrates and products in Pseudomonas aeruginosa ATCC 10145: acylglycerol + H2O -> glycerol + a carboxylate [Finkelstein 1970]; diacylglycerol + H2O -> acylglycerol + a carboxylate [Finkelstein 1970]; the enzyme is unspecific, but prefers substrates with shorter side chains, exo-enzyme [Finkelstein 1970]; triacylglycerol + H2O -> diacylglycerol + a carboxylate [Finkelstein 1970]; tributyrin + H2O -> dibutyrin + butyrate [Finkelstein 1970]
Natural substrates and products in Geobacillus thermoleovorans CCR11: triolein + H2O -> diolein + oleate (olive oil) [Castro-Ochoa 2005]
Substrates and products in Geobacillus thermoleovorans CCR11: 4-nitrophenyl laurate + H2O -> 4-nitrophenol + laurate [Castro-Ochoa 2005, Sanchez-Otero 2008, Quintana-Castro 2008]; 4-nitrophenyl decanoate + H2O -> 4-nitrophenol + decanoate (preferred substrate of the native mature enzyme) [Quintana-Castro 2008]; 4-nitrophenyl octanoate + H2O -> 4-nitrophenol + octanoate (preferred substrate of the recombinant mature lipase) [Quintana-Castro 2008]
Substrates and products in Pseudomonas fragi IFO 3458: substrate specificity, the enzyme prefers triacylglycerides with short fatty acid chains [Alquati 2002]; tributyrin + H2O -> dibutyrin + butyrate (preferred substrate) [Alquati 2002]; trilaurin + H2O -> dilaurin + laurate [Alquati 2002]; triolein + H2O -> diolein + oleate (low activity) [Alquati 2002]; tripalmitin + H2O -> dipalmitin + palmitate [Alquati 2002]
Activators (+) in Locusta migratoria: the adipokinetic hormone peptides, Melme-CC, of Pachnoda sinuata flaviventris and 3-deoxy-3-fluoro-D-myo-inositol-1,4,5-trisphosphate induce the enzyme, time course, overview [Auerswald 2005]
Specific activity in Locusta migratoria: 0.035 µmol/min/mg (fat body) [Auerswald 2005]
Source tissue in Locusta migratoria: fat body [Auerswald 2005]
Activators (+) in Pachnoda sinuata flaviventris: the adipokinetic hormone peptides, Melme-CC, and 3-deoxy-3-fluoro-D-myo-inositol-1,4,5-trisphosphate induce the enzyme, time course, overview [Auerswald 2005]
Specific activity in Pachnoda sinuata flaviventris: 0.057 µmol/min/mg (fat body) [Auerswald 2005]
Source tissue in Pachnoda sinuata flaviventris: fat body [Auerswald 2005]
Activators (+) in Periplaneta americana: the adipokinetic hormone peptides, Melme-CC, of Pachnoda sinuata flaviventris and 3-deoxy-3-fluoro-D-myo-inositol-1,4,5-trisphosphate induce the enzyme, time course, overview [Auerswald 2005]
Specific activity in Periplaneta americana: 0.005 µmol/min/mg (fat body) [Auerswald 2005]
Source tissue in Periplaneta americana: fat body [Auerswald 2005]

Enzyme: EC 3.1.1.3: triacylglycerol lipase.
Protein in Trichomonas vaginalis: LIP (Q5FZZ8) (gene LIP) [Carvalho 2005]
Names used in Trichomonas vaginalis: LIP [Carvalho 2005]; triacylglycerol acylhydrolase [Carvalho 2005]
Protein in Staphylococcus saprophyticus: Q5DPX0 (fragment of Ssp; strains 7108 and 9325, gene ssp) [Sakinc 2005]
Names used in Staphylococcus saprophyticus: lipase [Sakinc 2005]; Ssp [Sakinc 2005]; surface-associated protein [Sakinc 2005]
Protein in Fervidobacterium changbaicum: studied in [Cai 2011]
Names used in Fervidobacterium changbaicum: Lip1 [Cai 2011]
Protein in Pseudomonas sp. MIS38: Q9RBY1 (enzyme PML, contains the GXSXG motif) [Amada 2000]; studied in [Kuwahara 2008]
Protein in Bacillus sp. (in: Bacteria) J33: studied in [Sharma 2001, Nawani 2000]
Protein in Proteus vulgaris: highly alkaline enzyme [Sharma 2001]
Names used in Proteus vulgaris: lipase [Sharma 2001]
Protein in Saccharomyces cerevisiae BY4741: isozymes Tgl4p and Tgl5p [Athenstaedt 2005]; studied in [Koch 2014]
Protein in Serratia marcescens ES-2: Q0MVP2 (gene esf) [Lee 2007]; studied in [Bae 2006]
Protein in Streptomyces coelicolor A3(2): SCO7513 (Q93J06), SCO1725 (Q9S2A5) [Cote 2008]
Protein in Sardinella aurita: studied in [Smichi 2010]
Names used in Sardinella aurita: digestive lipase [Smichi 2010]
Protein in Penicillium wortmanii: studied in [Sharma 2001]
Names used in Penicillium wortmanii: lipase [Sharma 2001]
Protein in Alcaligenes ssp. / Chromobacterium viscosum: commercial product [Maruyama 2003]
Names used in Alcaligenes ssp. / Chromobacterium viscosum: lipase [Maruyama 2003]
Protein in Burkholderia multivorans: Q5MAI6 (fragment, LipA; gene lipA) [Gupta 2005]
Names used in Burkholderia multivorans: LipA [Gupta 2005]; lipase [Gupta 2005]
Protein in Bacillus licheniformis MTCC 6824: studied in [Chakraborty 2008a, Chakraborty 2008b]
Protein in Penicillium cyclopium M1: M1 [Isobe 1988]
Protein in Acinetobacter calcoaceticus 69 V: 69 V [Fischer 1987]
Protein in Thermomyces lanuginosus No. 3: No. 3 [Che Omar 1987]
Protein in Staphylococcus warneri 863: SWL2, lipase 2 [van Kampen 2001]
Protein in Bacillus pumilus B26: Ca2+-independent lipase [Kim 2002]
Protein in Pseudomonas mendocina PK-12CS: alkaline lipase [Jinwal 2003]
Protein in Geobacillus thermoleovorans ID-1: 2 thermostable lipases A and B, BTID-A and BTID-B [Lee 2001]
Protein in Aspergillus niger Tiegh: studied in [van Heerden 2002]
Protein in Bacillus sp. (in: Bacteria) Tp10A.1: thermostable lipase LipA [Sunna 2002]
Protein in Acinetobacter sp. RAG-1: LipA [Snellman 2002]
Protein in Micrococcus sp. INIA 528: studied in [Fernandez 2004]
Protein in Pseudomonas fluorescens HU380: studied in [Kojima 2003]
Protein in Pseudomonas sp. SW-3: Q9F0L9 (lipase LipA or PLS, gene lipA) [An 2003]
Protein in Geobacillus stearothermophilus MC 7: thermostable lipase [Kambourova 2003]
Protein in Geobacillus thermocatenulatus BTL2: studied in [Quyen 2003]
Protein in Pseudomonas aeruginosa ATCC 10145: strain 10145, ATCC [Finkelstein 1970]
Protein in Geobacillus thermoleovorans CCR11: isolated from a hot spring in Mexico [Castro-Ochoa 2005]; Q0JRM8 [Sanchez-Otero 2008, Quintana-Castro 2008]
Protein in Pseudomonas fragi IFO 3458: lips (Q9EV86) (gene lips) [Alquati 2002]
Protein in Locusta migratoria: adult male locusts [Auerswald 2005]
Names used in Locusta migratoria: lipase [Auerswald 2005]; TAG lipase [Auerswald 2005]
Protein in Pachnoda sinuata flaviventris: adult male fruit beetles collected at Cape Town [Auerswald 2005]
Names used in Pachnoda sinuata flaviventris: lipase [Auerswald 2005]; TAG lipase [Auerswald 2005]
Protein in Periplaneta americana: adult male cockroaches [Auerswald 2005]
Names used in Periplaneta americana: lipase [Auerswald 2005]; TAG lipase [Auerswald 2005]

References:
[Isobe 1988] Isobe, K.; Akiba, T.; Yamaguchi, S. Crystallization and characterization of lipase from Penicillium cyclopium (1988), Agric. Biol. Chem., 52, 41-47.
[Fischer 1987] Fischer, B.E.; Kleber, H.P. Isolation and characterization of the extracellular lipase of Acinetobacter calcoaceticus 69 V (1987), J. Basic Microbiol., 27, 427-432.
[Che Omar 1987] Che Omar, I.; Hayashi, M.; Nagai, S. Purification and some properties of a thermostable lipase from Humicola lanuginosa No. 3 (1987), Agric. Biol. Chem., 51, 37-45.
[Amada 2000] Amada, K.; Haruki, M.; Imanaka, T.; Morikawa, M.; Kanaya, S. Overproduction in Escherichia coli, purification and characterization of a family I.3 lipase from Pseudomonas sp. MIS38 (2000), Biochim. Biophys. Acta, 1478, 201-210.
[van Kampen 2001] van Kampen, M.D.; Rosenstein, R.; Gotz, F.; Egmond, M.R. Cloning, purification and characterisation of Staphylococcus warneri lipase 2 (2001), Biochim. Biophys. Acta, 1544, 229-241.
[Kim 2002] Kim, H.K.; Choi, H.J.; Kim, M.H.; Sohn, C.B.; Oh, T.K. Expression and characterization of Ca2+-independent lipase from Bacillus pumilus B26 (2002), Biochim. Biophys. Acta, 1583, 205-212.
[Jinwal 2003] Jinwal, U.K.; Roy, U.; Chowdhury, A.R.; Bhaduri, A.P.; Roy, P.K. Purification and characterization of an alkaline lipase from a newly isolated Pseudomonas mendocina PK-12CS and chemoselective hydrolysis of fatty acid ester (2003), Bioorg. Med. Chem., 11, 1041-1046.
[Sharma 2001] Sharma, R.; Chisti, Y.; Banerjee, U.C. Production, purification, characterization, and applications of lipases (2001), Biotechnol. Adv., 19, 627-662.
[Lee 2001] Lee, D.W.; Kim, H.W.; Lee, K.W.; Kim, B.C.; Choe, E.A.; Lee, H.S.; Kim, D.S.; Pyun, Y.R. Purification and characterization of two distinct thermostable lipases from the gram-positive thermophilic bacterium Bacillus thermoleovorans ID-1 (2001), Enzyme Microb. Technol., 29, 363-371.
[van Heerden 2002] van Heerden, E.; Litthauer, D.; Verger, R. Biochemical characterization and kinetic properties of a purified lipase from Aspergillus niger in bulk phase and monomolecular films (2002), Enzyme Microb. Technol., 30, 902-909.
[Sunna 2002] Sunna, A.; Hunter, L.; Hutton, C.A.; Bergquist, P.L. Biochemical characterization of a recombinant thermoalkalophilic lipase and assessment of its substrate enantioselectivity (2002), Enzyme Microb. Technol., 31, 472-476.
[Maruyama 2003] Maruyama, T.; Nakajima, M.; Kondo, H.; Kawasaki, K.; Seki, M.; Goto, M. Can lipases hydrolyze a peptide bond? (2003), Enzyme Microb. Technol., 32, 655-657.
[Snellman 2002] Snellman, E.A.; Sullivan, E.R.; Colwell, R.R. Purification and properties of the extracellular lipase, LipA, of Acinetobacter sp. RAG-1 (2002), Eur. J. Biochem., 269, 5771-5779.
[Fernandez 2004] Fernandez, J.; Mohedano, A.F.; Fernandez-Garcia, E.; Medina, M.; Nunez, M. Purification and characterization of an extracellular tributyrin esterase produced by a cheese isolate, Micrococcus sp. INIA 528 (2004), Int. Dairy J., 14, 135-142.
[Kojima 2003] Kojima, Y.; Shimizu, S. Purification and characterization of the lipase from Pseudomonas fluorescens HU380 (2003), J. Biosci. Bioeng., 96, 219-226.
[An 2003] An, S.Y.; Kim, S.W.; Choi, Y.L.; Cho, Y.S.; Joo, W.H.; Lee, Y.C. Cloning, expression in Escherichia coli, and enzymatic properties of a lipase from Pseudomonas sp. SW-3 (2003), J. Microbiol., 41, 95-101.
[Kambourova 2003] Kambourova, M.; Kirilova, N.; Mandeva, R.; Derekova, A. Purification and properties of thermostable lipase from a thermophilic Bacillus stearothermophilus MC7 (2003), J. Mol. Catal. B, 22, 307-313.
[Nawani 2000] Nawani, N.; Kaur, J. Purification, characterization and thermostability of lipase from a thermophilic Bacillus sp. J33 (2000), Mol. Cell. Biochem., 206, 91-96.
[Quyen 2003] Quyen, D.T.; Schmidt-Dannert, C.; Schmid, R.D. High-level expression of a lipase from Bacillus thermocatenulatus BTL2 in Pichia pastoris and some properties of the recombinant lipase (2003), Protein Expr. Purif., 28, 102-110.
[Gupta 2005] Gupta, N.; Rathi, P.; Singh, R.; Goswami, V.K.; Gupta, R. Single-step purification of lipase from Burkholderia multivorans using polypropylene matrix (2005), Appl. Microbiol. Biotechnol., 67, 648-653.
[Finkelstein 1970] Finkelstein, A.E.; Strawich, E.S.; Sonnino, S. Characterization and partial purification of a lipase from Pseudomonas aeruginosa (1970), Biochim. Biophys. Acta, 206, 380-391.
[Castro-Ochoa 2005] Castro-Ochoa, L.D.; Rodriguez-Gomez, C.; Valerio-Alfaro, G.; Oliart Ros, R. Screening, purification and characterization of the thermoalkalophilic lipase produced by Bacillus thermoleovorans CCR11 (2005), Enzyme Microb. Technol., 37, 648-654.
[Alquati 2002] Alquati, C.; De Gioia, L.; Santarossa, G.; Alberghina, L.; Fantucci, P.; Lotti, M. The cold-active lipase of Pseudomonas fragi (2002), Eur. J. Biochem., 269, 3321-3328.
[Carvalho 2005] Carvalho, S.E.; Freitas, D.; Murad, A.M.; Franco, O.L.; Simoes-Barbosa, A. Trichomonas vaginalis: identification of a triacylglycerol acylhydrolase (2005), Exp. Parasitol., 111, 260-263.
[Sakinc 2005] Sakinc, T.; Woznowski, M.; Ebsen, M.; Gatermann, S.G. The surface-associated protein of Staphylococcus saprophyticus is a lipase (2005), Infect. Immun., 73, 6419-6428.
[Auerswald 2005] Auerswald, L.; Siegert, K.J.; Gade, G. Activation of triacylglycerol lipase in the fat body of a beetle by adipokinetic hormone (2005), Insect Biochem. Mol. Biol., 35, 461-470.
[Athenstaedt 2005] Athenstaedt, K.; Daum, G. Tgl4p and Tgl5p, two triacylglycerol lipases of the yeast Saccharomyces cerevisiae are localized to lipid particles (2005), J. Biol. Chem., 280, 37301-37309.
[Lee 2007] Lee, K.W.; Bae, H.A.; Lee, Y.H. Molecular cloning and functional expression of esf gene encoding enantioselective lipase from Serratia marcescens ES-2 for kinetic resolution of optically active (S)-flurbiprofen (2007), J. Microbiol. Biotechnol., 17, 74-80.
[Bae 2006] Bae, H.; Lee, K.; Lee, Y. Enantioselective properties of extracellular lipase from Serratia marcescens ES-2 for kinetic resolution of (S)-flurbiprofen (2006), J. Mol. Catal. B, 40, 24-29.
[Cote 2008] Cote, A.; Shareck, F. Cloning, purification and characterization of two lipases from Streptomyces coelicolor A3(2) (2008), Enzyme Microb. Technol., 42, 381-388.
[Chakraborty 2008a] Chakraborty, K.; Raj, R.P. An extra-cellular alkaline metallolipase from Bacillus licheniformis MTCC 6824: Purification and biochemical characterization (2008), Food Chem., 109, 727-736.
[Chakraborty 2008b] Chakraborty, K.; Paulraj, R. Enrichment of eicosapentaenoic acid from sardine oil with Delta5-olefinic bond specific lipase from Bacillus licheniformis MTCC 6824 (2008), J. Agric. Food Chem., 56, 1428-1433.
[Sanchez-Otero 2008] Sanchez-Otero, M.G.; Valerio-Alfaro, G.; Garcia-Galindo, H.S.; Oliart-Ros, R.M. Immobilization in the presence of Triton X-100: modifications in activity and thermostability of Geobacillus thermoleovorans CCR11 lipase (2008), J. Ind. Microbiol. Biotechnol., 35, 1687-1693.
[Quintana-Castro 2008] Quintana-Castro, R.; Diaz, P.; Valerio-Alfaro, G.; Garcia, H.S.; Oliart-Ros, R. Gene cloning, expression, and characterization of the Geobacillus thermoleovorans CCR11 thermoalkaliphilic lipase (2008), Mol. Biotechnol., 42, 75-83.
[Kuwahara 2008] Kuwahara, K.; Angkawidjaja, C.; Matsumura, H.; Koga, Y.; Takano, K.; Kanaya, S. Importance of the Ca2+-binding sites in the N-catalytic domain of a family I.3 lipase for activity and stability (2008), Protein Eng. Des. Sel., 21, 737-744.
[Smichi 2010] Smichi, N.; Fendri, A.; Chaabouni, R.; Ben Rebah, F.; Gargouri, Y.; Miled, N. Purification and biochemical characterization of an acid-stable lipase from the pyloric caeca of sardine (Sardinella aurita) (2010), Appl. Biochem. Biotechnol., 162, 1483-1496.
[Cai 2011] Cai, J.; Xie, Y.; Song, B.; Wang, Y.; Zhang, Z.; Feng, Y. Fervidobacterium changbaicum Lip1: identification, cloning, and characterization of the thermophilic lipase as a new member of bacterial lipase family V (2011), Appl. Microbiol. Biotechnol., 89, 1463-1473.
[Koch 2014] Koch, B.; Schmidt, C.; Ploier, B.; Daum, G. Modifications of the C terminus affect functionality and stability of yeast triacylglycerol lipase Tgl3p (2014), J. Biol. Chem., 289, 19306-19316.